7,8-dihydroneopterin triphosphate biosynthesis in Vibrio vulnificus (strain YJ016)

Class: Cofactor biosynthesis

Sub-pathway: 7,8-dihydroneopterin triphosphate from GTP
Step 1 of 1: GTP cyclohydrolase 1, gene folE (VVA1092), UniProt Q7MDE5, EC 3.5.4.16
  GTP + H2O = 7,8-dihydroneopterin 3'-triphosphate + formate + H(+) [RHEA:17473]
  Evidence for the pathway: by sequence model
